Organism: Homo sapiens

Regulation collected from pathway and interaction resources:
- LAG3 (Lymphocyte activation gene 3 protein) inhibits [this complex] [SIGNOR; PMID 35413245]

Target: CHEBI:166824+CHEBI:53000+HLA-DPA1+HLA-DRB4
Identifier: complex of CHEBI:166824_CHEBI:53000_P13762_P20036